RHEA:56176: 8-demethyl-8-formylriboflavin 5'-phosphate + A + H2O = 8-carboxy-8-demethylriboflavin 5'-phosphate + AH2 + H(+)

Left side:
- 8-demethyl-8-formylriboflavin 5'-phosphate [8-formyl-8-demethylriboflavin 5'-phosphate(3−)]: CHEBI:139570; formula C17H16N4O10P, charge -3; SMILES Cc1cc2nc3c(=O)[n-]c(=O)nc-3n(C[C@H](O)[C@H](O)[C@H](O)COP(=O)([O-])[O-])c2cc1C=O
- A [hydrogen acceptor]: CHEBI:13193; formula R, charge 0; SMILES *
- H2O [water]: CHEBI:15377; formula H2O, charge 0; SMILES O
Right side:
- 8-carboxy-8-demethylriboflavin 5'-phosphate [8-carboxy-8-demethylriboflavin 5'-phosphate(4−)]: CHEBI:139571; formula C17H15N4O11P, charge -4; SMILES Cc1cc2nc3c(=O)[n-]c(=O)nc-3n(C[C@H](O)[C@H](O)[C@H](O)COP(=O)([O-])[O-])c2cc1C(=O)[O-]
- AH2 [hydrogen donor]: CHEBI:17499; formula H2R, charge 0; SMILES [H]*[H]
- H(+) [hydron]: CHEBI:15378; formula H, charge 1; SMILES [H+]
Reaction SMILES (left to right): [H]C(=O)C1=CC2=C(C=C1C)N=C1C(=O)[N-]C(=O)N=C1N2C[C@H](O)[C@H](O)[C@H](O)COP(=O)([O-])[O-].*.[H]O[H]>>CC1=CC2=C(C=C1C(=O)[O-])N(C[C@H](O)[C@H](O)[C@H](O)COP(=O)([O-])[O-])C1=NC(=O)[N-]C(=O)C1=N2.[H]*[H].[H+]
Status: approved, chemically balanced.
Cross-references: MetaCyc RXN-18508
Comment: RHEA:56176 part-of RHEA:54992

Literature: PMID:27331868, PMID:27981706, PMID:27062037
